MNXR180087: Pyridoxine phosphate transport from the cytosol to the chloroplast

Reaction: pyridoxine 5'-phosphate [side 1] = pyridoxine 5'-phosphate [side 2]
Mass and charge balanced. Transport between compartments.
Compounds:
- pyridoxine 5'-phosphate (MNXM454; chebi:58589), C8H10NO6P, charge -2, SMILES CC1=C(O)C(CO)=C(COP(=O)([O-])[O-])C=N1

The same reaction in each source database:
- BiGG PDX5Pt_h (Pyridoxine phosphate transport from the cytosol to the chloroplast): Pyridoxine 5'-phosphate [chloroplast] = Pyridoxine 5'-phosphate [cytosol]
- ModelSEED rxn32037 (TR_met1076_c_p): Pyridoxine phosphate [inside] = Pyridoxine phosphate [outside]
